HNT2 (SGD:S000002713)
Organism: Saccharomyces cerevisiae S288C
Type: Gene Ontology causal activity model

Annotated activities:
- HNT2 has hydrolase activity [PMID 12028594]
- HNT2 acts in nucleoside catabolic process [PMID 9573184]
- HNT2 has ribonucleoside triphosphate phosphatase activity [PMID 1653209]
Other statements:
- HNT2 (located in cytoplasm) [PMID 14562095]
- HNT2 (located in mitochondrion) [PMID 14562095]
- HNT2 (located in nucleus) [PMID 14562095]